# large subunit ribosomal protein L44
KEGG ortholog K17425
Symbol: MRPL44
EC: 3.1.26.-

## Pathways
- Ribosome (map03010)

## Diseases
- Combined oxidative phosphorylation deficiency (H00891)

## Functional classification
- KEGG Orthology (KO) > Brite Hierarchies > Protein families: genetic information processing > Ribosome
- Ribosome > Ribosomal proteins > Mitochondria/ Chloroplast > Large subunit
- Ribosomal proteins [br01610.html] > Ribosomal proteins in prokaryotes and eukaryotes

## Genes in model organisms
- Homo sapiens (human): MRPL44
- Mus musculus (house mouse): Mrpl44
- Drosophila melanogaster (fruit fly): mRpL44
- Rattus norvegicus (rat): Mrpl44
- Danio rerio (zebrafish): mrpl44

## Cross-references
- GO: 0005762

## References
- Koc EC et al. The large subunit of the mammalian mitochondrial ribosome. Analysis of the complement of ribosomal proteins present. J Biol Chem 276:43958-69 (2001) doi:10.1074/jbc.M106510200
- Carroll CJ et al. Whole-exome sequencing identifies a mutation in the mitochondrial ribosome protein MRPL44 to underlie mitochondrial infantile cardiomyopathy. J Med Genet 50:151-9 (2013) doi:10.1136/jmedgenet-2012-101375
